TCP10L: innate immunity interactions
Curated in InnateDB. Organism: Homo sapiens.

APP physically associates with TCP10L (physical association). protein array, PMID 21832049